Porphyrin Metabolism
Source: PathBank, through Pathway Commons. Organism: Homo sapiens.
Pathway Commons derived these pairs by rule from the database's reactions. Any PMIDs belong to those reactions, and may not test the pair.

Network:
- ALAD catalyses a step that precedes the step catalysed by HMBS [PMID 457661, 2875434, 6769048, 7354069, 7354072, 10706561 and 4 more].
- ALAS1 catalyses a step that precedes the step catalysed by ALAD [PMID 457661, 2095458, 11032836].
- BLVRA catalyses a step that precedes the step catalysed by UGT2B11.
- FECH catalyses a step that precedes the step catalysed by CPOX, FLVCR2.
- FTMT catalyses a step that precedes the step catalysed by CPOX, FECH.
- HMBS catalyses a step that precedes the step catalysed by UROS [PMID 2875434, 3174619, 3805019, 6769048, 7354069, 7592565 and 2 more].
- HMOX1 catalyses a step that precedes the step catalysed by BLVRA [PMID 7656592, 7929092, 8117274, 8424666, 8631357, 9380736 and 7 more].
- UGT2B11 catalyses a step that precedes the step catalysed by GUSB.
- UROS catalyses a step that precedes the step catalysed by UROD [PMID 3015909, 3174619, 3805019, 6822570, 7592565, 8644733 and 3 more].
- succinyl-CoA is consumed under control of ALAS1.
- glycine is consumed under control of ALAS1 [PMID 2263504].
- protoporphyrin is consumed under control of FECH.
- protoporphyrinogen is consumed under control of PPOX.
- Each of uroporphyrinogen III, uroporphyrinogen I is consumed under control of UROD.
- coproporphyrinogen III is consumed under control of CPOX [PMID 19339664].
- preuroporphyrinogen is consumed under control of UROS.
- Each of bilirubin IXalpha, UDP-alpha-D-glucuronic acid is consumed under control of UGT2B11.
- biliverdin is consumed under control of BLVRA.
- porphobilinogen is consumed under control of HMBS.
- 2-trans,6-trans-farnesyl diphosphate is consumed under control of COX10.
- hydrogen donor is consumed under control of HMOX1.
- 5-aminolevulinic acid is consumed under control of ALAD [PMID 8687997, 30025905].
- ferroheme b is consumed under control of COX10; HMOX1 [PMID 16356137].
- dihydrogen is consumed under control of CPOX.
- bis(beta-glucosyluronic acid)bilirubin is consumed under control of GUSB.
- heme o is consumed under control of COX15.
- iron(2+) is consumed under control of FECH [PMID 3327432, 8276824, 11175906].
- iron(3+) is consumed under control of FTMT [PMID 2154449, 9162052, 9722559, 16405854].
- succinyl-CoA is used to produce 5-aminolevulinic acid.
- glycine is used to produce 5-aminolevulinic acid [PMID 2263504].
- protoporphyrin is used to produce dihydrogen, ferroheme b.
- protoporphyrinogen is used to produce hydrogen peroxide, protoporphyrin.
- uroporphyrinogen III is used to produce coproporphyrinogen III, uroporphyrin III.
- coproporphyrinogen III is used to produce coproporphyrin III, protoporphyrinogen.
- preuroporphyrinogen is used to produce uroporphyrinogen I, uroporphyrinogen III.
- Each of bilirubin IXalpha, UDP-alpha-D-glucuronic acid is used to produce UDP, bis(beta-glucosyluronic acid)bilirubin.
- biliverdin is used to produce bilirubin IXalpha.
- porphobilinogen is used to produce ammonia, preuroporphyrinogen.
- 2-trans,6-trans-farnesyl diphosphate is used to produce heme o.
- hydrogen donor is used to produce biliverdin, carbon monoxide, hydrogen acceptor, iron(2+).
- 5-aminolevulinic acid is used to produce porphobilinogen.
- ferroheme b is used to produce biliverdin, heme o, hydrogen acceptor; carbon monoxide, iron(2+) [PMID 16356137].
- dihydrogen is used to produce protoporphyrinogen.
- bis(beta-glucosyluronic acid)bilirubin is used to produce Urobilinogen, alcohol.
- heme o is used to produce ferroheme a.
- coproporphyrinogen I is used to produce coproporphyrin I [PMID 11281297].
- uroporphyrinogen I is used to produce uroporphyrin I; coproporphyrinogen I [PMID 17360334].
- iron(2+) is used to produce ferroheme b [PMID 7983009]; dihydrogen.
- iron(3+) is used to produce dihydrogen; iron(2+) [PMID 2154449, 9162052, 9722559, 11230685, 12755454, 16227996 and 6 more].
- ALAD controls production of porphobilinogen.
- ALAS1 controls production of 5-aminolevulinic acid [PMID 2263504].
- BLVRA controls production of bilirubin IXalpha.
- COX10 controls production of heme o.
- COX15 controls production of ferroheme a [PMID 12474143].
- CPOX controls production of protoporphyrinogen [PMID 11248690, 19339664].
- FECH controls production of dihydrogen, ferroheme b.
- FTMT controls production of dihydrogen; iron(2+) [PMID 2154449, 9162052, 9722559, 16405854].
- GUSB controls production of Urobilinogen, alcohol.
- HMBS controls production of ammonia, preuroporphyrinogen.
- HMOX1 controls production of biliverdin, hydrogen acceptor; carbon monoxide [PMID 9380736, 10467099, 11880364, 12783778, 15582353, 16356137 and 4 more]; iron(2+) [PMID 9380736, 10467099, 16356137, 19556236].
- PPOX controls production of protoporphyrin; hydrogen peroxide [PMID 8771201, 23467411].
- UGT2B11 controls production of UDP [PMID 8687483, 16258079]; bis(beta-glucosyluronic acid)bilirubin.
- UROD controls production of coproporphyrinogen I, coproporphyrinogen III.
- UROS controls production of uroporphyrinogen III.
- succinyl-CoA reacts with glycine.
- protoporphyrin reacts with iron(2+).
- coproporphyrinogen III reacts with dihydrogen.
- bilirubin IXalpha reacts with UDP-alpha-D-glucuronic acid.
- Each of 2-trans,6-trans-farnesyl diphosphate, hydrogen donor reacts with ferroheme b.
- FLVCR2 controls transport of the chemical ferroheme b.

Genes (16): ALAD, ALAS1, BLVRA, COX10, COX15, CPOX, FECH, FLVCR2, FTMT, GUSB, HMBS, HMOX1, PPOX, UGT2B11, UROD, UROS
Small molecules (34): 2-trans,6-trans-farnesyl diphosphate; 5-aminolevulinic acid; UDP; UDP-alpha-D-glucuronic acid; Urobilinogen; alcohol; ammonia; bilirubin IXalpha; biliverdin; bis(beta-glucosyluronic acid)bilirubin; carbon monoxide; coproporphyrin I; coproporphyrin III; coproporphyrinogen I; coproporphyrinogen III; dihydrogen; ferroheme a; ferroheme b; glycine; heme o; hydrogen acceptor; hydrogen donor; hydrogen peroxide; iron(2+); iron(3+); porphobilinogen; preuroporphyrinogen; protoporphyrin; protoporphyrinogen; succinyl-CoA; uroporphyrin I; uroporphyrin III; uroporphyrinogen I; uroporphyrinogen III